A compound

[Properties]
* Formula: C11H12N2O3
* Exact mass: 220.0848
* Mol weight: 220.22

The compound described above: 5-Hydroxytryptophan
KEGG compound C01017
Also called: 5-HTP

[Cross-references]
* CAS: 56-69-9
* PubChem: 4262
* ChEBI: 28171
* NIKKAJI: J61.742C
